Inhibition of the JAK-STAT pathway by S.flexneri OspC3 that blocks calcium-binding to calmodulin (Human)
Organism: Homo sapiens, Shigella flexneri
Type: Gene Ontology causal activity model

Activities in causal order:
1. calmodulin binding, enabled by ospC3 [PMID 35568036]
   input: CALM1 [PMID 35568036]
   occurs in: host cell cytoplasm (part of epithelial cell) [PMID 34409271]
   part of: symbiont-mediated suppression of host calcium-mediated signal transduction [PMID 35568036]
   directly negatively regulates (-) step 2 (CALM1 calcium ion binding) [PMID 35568036]
2. calcium ion binding, enabled by CALM1 [PMID 35568036]
   part of: cellular response to interferon-beta (part of positive regulation of receptor signaling pathway via JAK-STAT) [PMID 35568036]
   directly positively regulates (+) step 3 (CALM1 protein serine/threonine kinase activator activity) [PMID 35568036]
3. protein serine/threonine kinase activator activity, enabled by CALM1 [PMID 35568036]
   input: CAMK2A [PMID 35568036]
   part of: cellular response to interferon-beta (part of positive regulation of receptor signaling pathway via JAK-STAT) [PMID 35568036]

Gene products: CALM1, CAMK2A, ospC3